L-lysine N(6)-monooxygenase (NADPH)
Rhea reaction RHEA:23228

Enzyme classification: EC 1.14.13.59, L-lysine N(6)-monooxygenase (NADPH)
Equation: L-lysine + NADPH + O2 = N(6)-hydroxy-L-lysine + NADP(+) + H2O
Left side:
- L-lysine [L-lysinium(1+)]: CHEBI:32551; formula C6H15N2O2, charge 1; SMILES [NH3+]CCCC[C@H]([NH3+])C(=O)[O-]
- NADPH [NADPH(4−)]: CHEBI:57783; formula C21H26N7O17P3, charge -4; SMILES NC(=O)C1=CN([C@@H]2O[C@H](COP(=O)([O-])OP(=O)([O-])OC[C@H]3O[C@@H](n4cnc5c(N)ncnc54)[C@H](OP(=O)([O-])[O-])[C@@H]3O)[C@@H](O)[C@H]2O)C=CC1
- O2 [dioxygen]: CHEBI:15379; formula O2, charge 0; SMILES O=O
Right side:
- N(6)-hydroxy-L-lysine [N6-hydroxy-L-lysine zwitterion]: CHEBI:57820; formula C6H14N2O3, charge 0; SMILES [NH3+][C@@H](CCCCNO)C(=O)[O-]
- NADP(+) [NADP(3−)]: CHEBI:58349; formula C21H25N7O17P3, charge -3; SMILES NC(=O)c1ccc[n+]([C@@H]2O[C@H](COP(=O)([O-])OP(=O)([O-])OC[C@H]3O[C@@H](n4cnc5c(N)ncnc54)[C@H](OP(=O)([O-])[O-])[C@@H]3O)[C@@H](O)[C@H]2O)c1
- H2O [water]: CHEBI:15377; formula H2O, charge 0; SMILES O
Reaction SMILES (left to right): [NH3+]CCCC[C@H]([NH3+])C(=O)[O-].NC(=O)C1=CN([C@@H]2O[C@H](COP(=O)([O-])OP(=O)([O-])OC[C@H]3O[C@@H](N4C=NC5=C4N=CN=C5N)[C@H](OP(=O)([O-])[O-])[C@@H]3O)[C@@H](O)[C@H]2O)C=CC1.O=O>>[NH3+][C@@H](CCCCNO)C(=O)[O-].NC(=O)C1=CC=C[N+]([C@@H]2O[C@H](COP(=O)([O-])OP(=O)([O-])OC[C@H]3O[C@@H](N4C=NC5=C4N=CN=C5N)[C@H](OP(=O)([O-])[O-])[C@@H]3O)[C@@H](O)[C@H]2O)=C1.[H]O[H]
Status: approved, chemically balanced.
Gene Ontology function: GO:0047091 L-lysine 6-monooxygenase (NADPH) activity
Cross-references: MetaCyc 1.14.13.59-RXN; KEGG R00448

Enzymes curated in Swiss-Prot (6 proteins, 6 organisms):
- Escherichia coli: iucD, L-lysine N6-monooxygenase (P11295; physiological direction left-to-right; experimental; PMID:2935523)
- Mycobacterium tuberculosis (strain ATCC 25618 / H37Rv): mbtG, L-lysine N6-monooxygenase MbtG (P9WKF7; experimental; PMID:16461464)
- Mycobacterium bovis (strain ATCC BAA-935 / AF2122/97): mbtG, L-lysine N6-monooxygenase MbtG (Q7TYQ9)
- Mycobacterium sp. (strain MCS): mbtG, L-lysine N6-monooxygenase MbtG (Q1B6B3)
- Mycobacterium tuberculosis (strain CDC 1551 / Oshkosh): mbtG, L-lysine N6-monooxygenase MbtG (P9WKF6)
- Mycolicibacterium paratuberculosis (strain ATCC BAA-968 / K-10) (Mycobacterium paratuberculosis): mbtG, L-lysine N6-monooxygenase MbtG (Q73XY8)

Literature: PMID:2493814, PMID:2518519, PMID:8504838, PMID:11904218, PMID:2935523, PMID:8218389
